mmu-miR-196a-5p
Mus musculus, miRTarBase

Content: experimentally tested microRNA to target interactions; genes are those of the organism named

Repressed targets with strong evidence (3):
- Hmga2 (high mobility group AT-hook 2): Luciferase reporter assay, qRT-PCR, Western blot (site TACAATCAAAACACACTACTACCTCTT, TATCCCCACTACTCAATACTACCTCTG); PMID 19169275
- Hoxb8 (homeobox B8): 5'RACE, Luciferase reporter assay (site CCCAACAACATGAAACTGCCTA); 5"RACE, GFP reporter assay, In situ hybridization, LacZ reporter assay (site "miR-196a negatively regulates Hoxb8); PMID 15105502, 15361871
- Tgfbr2 (transforming growth factor, beta receptor II): Immunohistochemistry, In situ hybridization, Luciferase reporter assay, qRT-PCR, Western blot; PMID 26940097

Weak evidence from HITS-CLIP, PMID 21258322 (2):
- Eif2s1 (eukaryotic translation initiation factor 2, subunit 1 alpha)
- Pla2r1 (phospholipase A2 receptor 1)

Weak evidence from HITS-CLIP, PMID 23142080 (1):
- Slc60a1 (solute carrier family 60 member 1)

Weak evidence from HITS-CLIP, PMID 25083871 (4):
Ecm2, Glt28d2, Liph, Lrrc75b
